a plastoquinone (cpd43498) in ModelSEED biochemistry

Formed in:
- 2 H+ [inside] + 2 Oxidized plastocyanin [inside] + a plastoquinol [inside] <=> 4 H+ [outside] + 2 Reduced plastocyanin [inside] + a plastoquinone [inside] (rxn49458)
Consumed in:
- 15-cis-Phytoene + 2 a plastoquinone <=> 9,15,9'-tricis-zeta-Carotene + 2 a plastoquinol (rxn49945)
- 2 H2O + 4 Sulfur-Acceptors + 2 a plastoquinone <=> O2 + 2 a plastoquinol (rxn50499)
- NADH [inside] + 2 H+ [inside] + a plastoquinone [inside] <=> NAD [inside] + H+ [outside] + a plastoquinol [inside] (rxn51569)
- NADPH [inside] + 2 H+ [inside] + a plastoquinone [inside] <=> NADP [inside] + H+ [outside] + a plastoquinol [inside] (rxn51570)
- 15-cis-Phytoene + a plastoquinone <=> 15,9'-dicis-Phytofluene + a plastoquinol (rxn52225)
- 15,9'-dicis-Phytofluene + a plastoquinone <=> 9,15,9'-tricis-zeta-Carotene + a plastoquinol (rxn52226)
- H2O + L-Amino acid + a plastoquinone <=> NH3 + a 2-oxocarboxylate + a plastoquinol (rxn53402)
- H2O + L-Arginine + a plastoquinone <=> NH3 + 2-Oxo-5-guanidinopentanoate + a plastoquinol (rxn53403)
- 6 H+ [inside] + 2 reduced [2Fe-2S]-[ferredoxin] [inside] + a plastoquinone [inside] <=> 4 H+ [outside] + 2 oxidized [2Fe-2S]-[ferredoxin] [inside] + a plastoquinol [inside] (rxn56362)